MNXR171607: reaction in the MetaNetX namespace

Reaction: 2 reduced [NADPH--hemoprotein reductase] + 2 O2 + (2S)-naringenin = 2 oxidized [NADPH--hemoprotein reductase] + (2S)-dihydrotricetin + 2 H2O
Not balanced or not checked.

The same reaction in each source database:
- Rhea 61104: (2S)-naringenin + 2 reduced [NADPH--hemoprotein reductase] + 2 O2 = (2S)-dihydrotricetin + 2 oxidized [NADPH--hemoprotein reductase] + 2 H2O + 2 H(+)
